Pathway: L-threonine degradation via oxydo-reductase pathway
Organism: Streptomyces coelicolor (strain ATCC BAA-471 / A3(2) / M145)

Class: Amino-acid degradation

Sub-pathway: glycine from L-threonine
Step 1 of 2: L-threonine 3-dehydrogenase, gene tdh (SCO6799), UniProt Q9L233, EC 1.1.1.103
  L-threonine + NAD(+) = (2S)-2-amino-3-oxobutanoate + NADH + H(+) [RHEA:13161]
  Cofactors: Zn(2+)
  Location: Cytoplasm
  Function: Catalyzes the NAD(+)-dependent oxidation of L-threonine to 2-amino-3-ketobutyrate.
  Evidence for the pathway: by sequence model
